OptFlux repository model iRsp1095: Methane metabolism
Organism: an organism that the file does not name
6 reactions.

- 5-Methyltetrahydrofolate + NADP ⇌ 5,10-Methylenetetrahydrofolate + 2 H + NADPH in the cytosol. 5,10-methylenetetrahydrofolate reductase, no gene assigned.
- H2O2 + Methanol → Formaldehyde + 2 H2O in the cytosol. catalase, no gene assigned.
- Formaldehyde + Glutathione → S-(Hydroxymethyl)glutathione in the cytosol. glutathione-dependent formaldehyde-activating enzyme, no gene assigned.
- S-(Hydroxymethyl)glutathione + NAD ⇌ H + NADH + S-Formylglutathione in the cytosol. alcohol dehydrogenase class III, no gene assigned.
- H2O + S-Formylglutathione ⇌ H + Formate + Glutathione in the cytosol. S-formylglutathione hydrolase, no gene assigned.
- NAD + Methanol ⇌ H + Formaldehyde + NADH in the cytosol. putative PQQ dehydrogenase protein, no gene assigned.